Type: protein
Organism: Homo sapiens

Targets:
1. [this protein] up-regulates the activity of Elongin E3-Cul-5 (complex) by binding. PMID 20603330
2. [this protein] up-regulates the activity of KPC (complex) by binding. PMID 15531880
3. [this protein] up-regulates the activity of MGRN1 by binding. PMID 17229889
4. [this protein] up-regulates the activity of MPG by binding. PMID 25207814
5. [this protein] up-regulates the activity of TRIM2 by binding. PMID 18687884
6. [this protein] up-regulates the activity of ZSWIM2 by binding. PMID 16522193
7. [this protein] up-regulates the activity of PEX5 by ubiquitination. PMID 19687296
8. [this protein] up-regulates the activity of TRIM65 by ubiquitination. PMID 24778252

Regulator: UBE2D1
Identifier: P51668
Protein name: Ubiquitin-conjugating enzyme E2 D1